C5a-C6a:S2a+*-*+O6a:C1b+O5a-C1b+O6a
KEGG reaction class RC00014 (atom-type changes at the reaction centre, the different atoms and the matched atoms)

Substrate-product pairs
L-Glutamate / gamma-L-Glutamyl-[acp]
Succinate / Succinyl-CoA
Succinate / S-Succinylglutathione
Malonyl-CoA / Malonate
beta-Alanine / beta-Alanyl-CoA
Propanoyl-CoA / Propanoate
Biotin / Biotinyl-CoA
Butanoyl-CoA / Butanoic acid
(S)-Malate / L-Malyl-CoA
Palmitoyl-CoA / Hexadecanoic acid
Citrate / (3S)-Citryl-CoA
Acetoacetate / Acetoacetyl-CoA
Arachidonate / Arachidonyl-CoA
3-Oxopropanoate / 3-Oxopropionyl-CoA
Hexadecanoic acid / Hexadecanoyl-[acp]
Hexadecanoic acid / S-Palmitoylprotein
3-Oxoacyl-CoA / 3-Oxo acid
L-Carnitine / L-Carnitinyl-CoA
(S)-3-Hydroxy-3-methylglutaryl-CoA / 3-Hydroxy-3-methylglutarate
Malonate / Malonyl-[acyl-carrier protein]
Stearoyl-CoA / Octadecanoic acid
(R)-Mevalonate / Mevalonyl-CoA
Glutarate / Glutaryl-CoA
Itaconate / Itaconyl-CoA
(R)-Malate / (R)-Malyl-CoA
Oleoyl-CoA / (9Z)-Octadecenoic acid
Phenylacetyl-CoA / Phenylacetic acid
Long-chain fatty acid / [Protein]-S-(long-chain-acyl)-L-cysteine
Long-chain fatty acid / Long-chain acyl-[acyl-carrier protein]
4-Hydroxyphenylacetate / 4-Hydroxyphenylacetyl-CoA

Reactions
(R)-Mevalonate <=> Mevalonyl-CoA (R13751)
Octanoyl-[acp] + H2O <=> Acyl-carrier protein + Octanoic acid (R08157)
Palmitoyl-CoA + H2O <=> CoA + Hexadecanoic acid (R01274)
3-Sulfopropionyl-CoA + ADP + Orthophosphate <=> 3-Sulfopropionate + ATP + CoA (R13572)
ATP + Succinate + CoA <=> ADP + Orthophosphate + Succinyl-CoA (R00405)
Sulfoacetyl-CoA + ADP + Orthophosphate <=> Sulfoacetate + ATP + CoA (R13566)
Succinyl-CoA + 3-Hydroxy-3-methylglutarate <=> Succinate + (S)-3-Hydroxy-3-methylglutaryl-CoA (R02084)
(E)-4-(Trimethylammonio)but-2-enoyl-CoA + L-Carnitine <=> (E)-4-(Trimethylammonio)but-2-enoate + L-Carnitinyl-CoA (R10643)
ATP + Meromycolic acid + Acyl-carrier protein <=> AMP + Diphosphate + Meromycoloyl-[acp Pks13] (R13274)
ATP + Citrate + CoA <=> ADP + Orthophosphate + (3S)-Citryl-CoA (R01322)
Succinyl-CoA + H2O <=> CoA + Succinate (R00407)
Succinyl-CoA + (S)-Malate <=> Succinate + L-Malyl-CoA (R00406)
Oleoyl-[acyl-carrier protein] + H2O <=> Acyl-carrier protein + (9Z)-Octadecenoic acid (R02814)
(2-Aminobenzoyl)acetyl-CoA + H2O <=> (2-Aminobenzoyl)acetate + CoA (R11542)
Acetyl-CoA + (S)-2-Methylmalate <=> Acetate + (3S)-Citramalyl-CoA (R03153)
ATP + Malonate + CoA <=> AMP + Diphosphate + Malonyl-CoA (R12300)
4-Hydroxybutanoic acid + ATP + CoA <=> 4-Hydroxybutyryl-CoA + AMP + Diphosphate (R09279)
ATP + Hexadecanoic acid + CoA <=> AMP + Palmitoyl-CoA + Diphosphate (R01280)
ATP + 2-Succinylbenzoate + CoA <=> AMP + Diphosphate + 2-Succinylbenzoyl-CoA (R04030)
Succinyl-CoA + Acetoacetate <=> Succinate + Acetoacetyl-CoA (R00410)
4-Hydroxybutanoic acid + ATP + CoA <=> 4-Hydroxybutyryl-CoA + ADP + Orthophosphate (R10758)
4-Hydroxybutanoic acid + Acetyl-CoA <=> 4-Hydroxybutyryl-CoA + Acetate (R05336)
Succinyl-CoA + Oxalate <=> Succinate + Oxalyl-CoA (R01559)
(13Z,16Z)-Docosadienoyl-CoA + H2O <=> CoA + (13Z,16Z)-Docosadienoic acid (R08273)
(11Z,14Z)-Icosadienoyl-CoA + H2O <=> CoA + Icosadienoic acid (R08190)
Octadecanoyl-[acyl-carrier protein] + H2O <=> Acyl-carrier protein + Octadecanoic acid (R08163)
Dihydrocaffeoyl-CoA + Caffeate <=> 3,4-Dihydroxyphenylpropanoate + Caffeoyl-CoA (R11206)
ATP + 4-Hydroxyphenylacetate + CoA <=> AMP + Diphosphate + 4-Hydroxyphenylacetyl-CoA (R02699)
Acetyl-CoA + Malonate <=> Acetate + Malonyl-CoA (R00743)
ATP + Arachidonate + CoA <=> AMP + Diphosphate + Arachidonyl-CoA (R01598)
ATP + Phytanate + CoA <=> AMP + Diphosphate + Phytanoyl-CoA (R03631)
3-Hydroxypropionyl-CoA + Diphosphate + AMP <=> 3-Hydroxypropanoate + CoA + ATP (R09286)
[(1R)-2,2,3-Trimethyl-5-oxocyclopent-3-enyl]acetate + ATP + CoA <=> AMP + Diphosphate + [(1R)-2,2,3-Trimethyl-5-oxocyclopent-3-enyl]acetyl-CoA (R10003)
ATP + Long-chain fatty acid + [Protein]-L-cysteine <=> AMP + Diphosphate + [Protein]-S-(long-chain-acyl)-L-cysteine (R01407)
GTP + Itaconate + CoA <=> GDP + Orthophosphate + Itaconyl-CoA (R02405)
Tetracosanoyl-CoA + H2O <=> CoA + Tetracosanoic acid (R08185)
Succinyl-CoA + Mesaconate <=> Succinate + 2-Methylfumaryl-CoA (R10904)
ATP + (9S,13S,15Z)-12-Oxo-10,11-dihydrophyto-15-enoate + CoA <=> AMP + Diphosphate + OPC8-CoA (R07887)
ATP + Itaconate + CoA <=> ADP + Orthophosphate + Itaconyl-CoA (R02404)
S-Palmitoylprotein + H2O <=> Hexadecanoic acid + [Protein]-L-cysteine (R08602)
Acetyl-CoA + 5-Hydroxypentanoate <=> Acetate + 5-Hydroxypentanoyl-CoA (R04057)
Acetyl-CoA + Citrate <=> Acetate + (3S)-Citryl-CoA (R01323)
3-Oxopropionyl-CoA + H2O <=> 3-Oxopropanoate + CoA (R10947)
(7Z,10Z,13Z,16Z)-Docosatetraenoyl-CoA + H2O <=> CoA + Adrenic acid (R08191)
Hexadecanoyl-[acp] + H2O <=> Acyl-carrier protein + Hexadecanoic acid (R01706)
ATP + 3-[(3aS,4S,7aS)-7a-Methyl-1,5-dioxo-octahydro-1H-inden-4-yl]propanoate + CoA <=> AMP + Diphosphate + 3-[(3aS,4S,7aS)-7a-Methyl-1,5-dioxo-octahydro-1H-inden-4-yl]propanoyl-CoA (R10769)
ATP + Pimelate + CoA <=> AMP + Diphosphate + Pimeloyl-CoA (R03209)
Acetyl-[acyl-carrier protein] + Malonate <=> Malonyl-[acyl-carrier protein] + Acetate (R08944)
4-Trimethylammoniobutanoyl-CoA + L-Carnitine <=> 4-Trimethylammoniobutanoate + L-Carnitinyl-CoA (R10644)
Docosenoyl-CoA + H2O <=> CoA + Erucic acid (R08187)
2-(S-Glutathionyl)acetyl glutathione + H2O <=> 2-S-Glutathionyl acetate + Glutathione (R07124)
ATP + (S)-Malate + CoA <=> ADP + Orthophosphate + L-Malyl-CoA (R01256)
ATP + Medium-chain fatty acid + Acyl-carrier protein <=> AMP + Diphosphate + Medium-chain acyl-[acyl-carrier protein] (R12148)
Tetradecanoyl-[acp] + H2O <=> Acyl-carrier protein + Tetradecanoic acid (R08159)
(5Z,8Z,11Z,14Z,17Z)-Icosapentaenoyl-CoA + H2O <=> CoA + (5Z,8Z,11Z,14Z,17Z)-Icosapentaenoic acid (R08179)
Chenodeoxycholoyl-CoA + AMP + Diphosphate <=> Chenodeoxycholate + CoA + ATP (R08743)
(9Z,12Z,15Z)-Octadecatrienoyl-CoA + H2O <=> CoA + (9Z,12Z,15Z)-Octadecatrienoic acid (R08178)
Icosenoyl-CoA + H2O <=> CoA + Icosenoic acid (R08186)
ATP + Glutarate + CoA <=> ADP + Orthophosphate + Glutaryl-CoA (R02402)
Citronellate + CoA + ATP <=> Citronellyl-CoA + AMP + Diphosphate (R08088)
Choloyl-CoA + H2O <=> Cholic acid + CoA (R07296)
Isocaproyl-CoA + (R)-2-Hydroxyisocaproate <=> Isocaproate + (R)-2-Hydroxyisocaproyl-CoA (R11462)
(7Z,10Z,13Z,16Z,19Z)-Docosapentaenoyl-CoA + H2O <=> CoA + (7Z,10Z,13Z,16Z,19Z)-Docosapentaenoic acid (R08189)
ATP + Biotin + CoA <=> AMP + Diphosphate + Biotinyl-CoA (R01075)
3-Isopropylbut-3-enoyl-CoA + H2O <=> 3-Isopropyl-3-butenoic acid + CoA (R06415)
ITP + Itaconate + CoA <=> IDP + Orthophosphate + Itaconyl-CoA (R02406)
Tetracosenoyl-CoA + H2O <=> CoA + (15Z)-Tetracosenoic acid (R08188)
ITP + Succinate + CoA <=> IDP + Orthophosphate + Succinyl-CoA (R00727)
ATP + Long-chain fatty acid + Acyl-carrier protein <=> AMP + Diphosphate + Long-chain acyl-[acyl-carrier protein] (R01406)
ATP + Propanoate + CoA <=> ADP + Orthophosphate + Propanoyl-CoA (R00920)
Lactoyl-CoA + Propanoate <=> (S)-Lactate + Propanoyl-CoA (R01449)
ATP + 3-(Methylthio)propanoate + CoA <=> AMP + Diphosphate + 3-(Methylthio)propanoyl-CoA (R10820)
Chenodeoxycholate + CoA <=> Chenodeoxycholoyl-CoA + H2O (R03974)
Succinyl-CoA + Cyclohexane-1-carboxylate <=> Succinate + Cyclohexane-1-carbonyl-CoA (R13299)
Long-chain acyl-[acyl-carrier protein] + H2O <=> Acyl-carrier protein + Long-chain fatty acid (R12329)
Stearoyl-CoA + H2O <=> CoA + Octadecanoic acid (R08174)
Benzylsuccinate + Succinyl-CoA <=> Benzylsuccinyl-CoA + Succinate (R05588)
ATP + Phenylacetic acid + CoA <=> AMP + Diphosphate + Phenylacetyl-CoA (R02539)
Adipate + CoA + ATP <=> Adipyl-CoA + AMP + Diphosphate (R06944)
Phenylacetyl-CoA + H2O <=> Phenylacetic acid + CoA (R09840)
(S)-3-Hydroxy-3-methylglutaryl-CoA + H2O <=> CoA + 3-Hydroxy-3-methylglutarate (R02083)
Docosanoyl-CoA + H2O <=> CoA + Docosanoic acid (R08184)
Dihydromonacolin L-[acyl-carrier protein] + H2O <=> Acyl-carrier protein + Dihydromonacolin L acid (R11187)
Butanoyl-CoA + Acetate <=> Butanoic acid + Acetyl-CoA (R01179)
Acetyl-CoA + Propanoate <=> Acetate + Propanoyl-CoA (R00928)
Acetyl-CoA + Itaconate <=> Acetate + Itaconyl-CoA (R10600)
GTP + Succinate + CoA <=> GDP + Orthophosphate + Succinyl-CoA (R00432)
2-Naphtylmethylsuccinic acid + Succinyl-CoA <=> Naphthyl-2-methyl-succinyl-CoA + Succinate (R06904)
3-Hydroxypropanoate + CoA <=> 3-Hydroxypropionyl-CoA + H2O (R03158)
Arachidonyl-CoA + H2O <=> CoA + Arachidonate (R08183)
(11Z,14Z,17Z)-Icosatrienoyl-CoA + H2O <=> CoA + Icosatrienoic acid (R08192)
Sulfoacetate + CoA + ATP <=> Sulfoacetyl-CoA + AMP + Diphosphate (R13030)
ATP + Cholic acid + CoA <=> AMP + Diphosphate + Choloyl-CoA (R02794)
Linoleoyl-CoA + H2O <=> CoA + Linoleate (R08177)
3-Hydroxypropionyl-CoA + Orthophosphate + ADP <=> 3-Hydroxypropanoate + CoA + ATP (R03157)
Decanoyl-[acp] + H2O <=> Acyl-carrier protein + Decanoic acid (R08158)
Succinyl-CoA + 3-Oxo acid <=> Succinate + 3-Oxoacyl-CoA (R01780)
Succinyl-CoA + 3-Oxoadipate <=> Succinate + 3-Oxoadipyl-CoA (R02990)
Eicosanoyl-CoA + H2O <=> CoA + Icosanoic acid (R08175)
Dodecanoyl-[acyl-carrier protein] + H2O <=> Acyl-carrier protein + Dodecanoic acid (R04014)
Lithocholoyl-CoA + Cholic acid <=> Lithocholic acid + Choloyl-CoA (R11539)
beta-Alanine <=> beta-Alanyl-CoA (R00914)
Deoxycholoyl-CoA + Cholic acid <=> Deoxycholic acid + Choloyl-CoA (R07295)
L-Malyl-CoA + H2O <=> (S)-Malate + CoA (R10612)
(+)-7-Isojasmonic acid CoA + H2O <=> CoA + (+)-7-Isojasmonic acid (R07902)
Succinyl-CoA + (R)-Malate <=> Succinate + (R)-Malyl-CoA (R10641)
S-Succinylglutathione + H2O <=> Glutathione + Succinate (R00499)
Butanoyl-CoA + Acetoacetate <=> Butanoic acid + Acetoacetyl-CoA (R01365)
Hexadecenoyl-[acyl-carrier protein] + H2O <=> Acyl-carrier protein + (9Z)-Hexadecenoic acid (R08162)
Acetoacetyl-CoA + H2O <=> Acetoacetate + CoA (R01358)
3-Hydroxy-5-oxohexanoate + Acetyl-CoA <=> 3-Hydroxy-5-oxohexanoyl-CoA + Acetate (R07832)
Glutarate + Succinyl-CoA <=> Glutaryl-CoA + Succinate (R13035)
Acetoacetyl-CoA + Acetate <=> Acetoacetate + Acetyl-CoA (R01359)
Succinyl-CoA + Itaconate <=> Succinate + Itaconyl-CoA (R02407)
gamma-Linolenoyl-CoA + H2O <=> CoA + (6Z,9Z,12Z)-Octadecatrienoic acid (R08181)
Oleoyl-CoA + H2O <=> CoA + (9Z)-Octadecenoic acid (R08176)
Succinyl-CoA + (S)-2-Methylmalate <=> Succinate + (3S)-Citramalyl-CoA (R03154)
(4Z,7Z,10Z,13Z,16Z,19Z)-Docosahexaenoyl-CoA + H2O <=> CoA + (4Z,7Z,10Z,13Z,16Z,19Z)-Docosahexaenoic acid (R08180)
(3S)-3-Isopropenyl-6-oxoheptanoate <=> (3S)-3-Isopropenyl-6-oxoheptanoyl-CoA (R06397)
3-Hydroxyisovaleryl-CoA <=> 3-Hydroxyisovalerate (R10759)
Succinyl-CoA + Acetate <=> Acetyl-CoA + Succinate (R10343)
(3R)-3-Isopropenyl-6-oxoheptanoate + CoA + ATP <=> (3R)-3-Isopropenyl-6-oxoheptanoyl-CoA + H2O + ADP + Orthophosphate (R06396)
ATP + L-Glutamate + Acyl-carrier protein <=> ADP + Orthophosphate + gamma-L-Glutamyl-[acp] (R08905)
ATP + (S)-beta-Tyrosine + Peptidyl-carrier protein <=> AMP + Diphosphate + (S)-beta-Tyrosyl-[pcp] (R11367)
ATP + (R)-2-Aza-beta-tyrosine + Peptidyl-carrier protein <=> AMP + Diphosphate + (R)-2-Aza-beta-tyrosyl-[pcp] (R11392)
ATP + Butanoic acid + CoA <=> AMP + Diphosphate + Butanoyl-CoA (R01176)
(3R)-3-Isopropenyl-6-oxoheptanoate + CoA + ATP <=> (3R)-3-Isopropenyl-6-oxoheptanoyl-CoA + H2O + AMP + Diphosphate (R06515)
ATP + 19-(4-Hydroxyphenyl)nonadecanoate + Acyl-carrier protein <=> AMP + Diphosphate + 19-(4-Hydroxyphenyl)nonadecanoyl-[acp] (R11924)
ATP + Propanoate + CoA <=> AMP + Diphosphate + Propanoyl-CoA (R00925)
ATP + L-Carnitine + CoA <=> AMP + Diphosphate + L-Carnitinyl-CoA (R11632)
Fluoroacetyl-CoA + H2O <=> Fluoroacetate + CoA (R09643)
ATP + 17-(4-Hydroxyphenyl)heptadecanoate + Acyl-carrier protein <=> AMP + Diphosphate + 17-(4-Hydroxyphenyl)heptadecanoyl-[acp] (R11922)
3-Oxo-3-phenylpropanoate + CoA + ATP <=> Diphosphate + Benzoylacetyl-CoA + AMP (R05452)
ATP + Acetoacetate + CoA <=> AMP + Diphosphate + Acetoacetyl-CoA (R01357)
Acetyl-CoA + Citramalate <=> Acetate + (3S)-Citramalyl-CoA (R02955)
Succinyl-CoA + (R)-2-Methylmalate <=> Succinate + (3R)-Citramalyl-CoA (R10640)
ATP + alpha,omega-Dicarboxylic acid + CoA <=> AMP + Diphosphate + omega-Carboxyacyl-CoA (R04157)
8,11,14-Eicosatrienoyl-CoA + H2O <=> CoA + Dihomo-gamma-linolenate (R08182)
ATP + Medium-chain fatty acid + CoA <=> AMP + Diphosphate + Medium-chain acyl-CoA (R00389)

Pathways
Citrate cycle (TCA cycle) (rn00020)
Fatty acid biosynthesis (rn00061)
Fatty acid elongation (rn00062)
Fatty acid degradation (rn00071)
Mycolic acid biosynthesis (rn00074)
Primary bile acid biosynthesis (rn00120)
Ubiquinone and other terpenoid-quinone biosynthesis (rn00130)
Valine, leucine and isoleucine degradation (rn00280)
Lysine degradation (rn00310)
Prodigiosin biosynthesis (rn00333)
Tyrosine metabolism (rn00350)
Phenylalanine metabolism (rn00360)
Benzoate degradation (rn00362)
Phenazine biosynthesis (rn00405)
beta-Alanine metabolism (rn00410)
Taurine and hypotaurine metabolism (rn00430)
Neomycin, kanamycin and gentamicin biosynthesis (rn00524)
Sulfoquinovose metabolism (rn00566)
alpha-Linolenic acid metabolism (rn00592)
Aminobenzoate degradation (rn00627)
Glyoxylate and dicarboxylate metabolism (rn00630)
Propanoate metabolism (rn00640)
Ethylbenzene degradation (rn00642)
Butanoate metabolism (rn00650)
C5-Branched dibasic acid metabolism (rn00660)
Methane metabolism (rn00680)
Other carbon fixation pathways (rn00720)
Biotin metabolism (rn00780)
Limonene degradation (rn00903)
Pinene, camphor and geraniol degradation (rn00907)
Sulfur metabolism (rn00920)
Caprolactam degradation (rn00930)
Biosynthesis of various siderophores (rn00975)
Metabolism of xenobiotics by cytochrome P450 (rn00980)
Steroid degradation (rn00984)
Biosynthesis of various other secondary metabolites (rn00997)
Biosynthesis of unsaturated fatty acids (rn01040)
Biosynthesis of enediyne antibiotics (rn01059)
Metabolic pathways (rn01100)
Biosynthesis of secondary metabolites (rn01110)
Microbial metabolism in diverse environments (rn01120)
Carbon metabolism (rn01200)
Fatty acid metabolism (rn01212)
Degradation of aromatic compounds (rn01220)
Biosynthesis of cofactors (rn01240)

Orthologs
bile acid-CoA:amino acid N-acyltransferase [EC:2.3.1.65 3.1.2.27 3.1.2.2] (K00659)
fatty acid synthase, animal type [EC:2.3.1.85] (K00665)
propionate CoA-transferase [EC:2.8.3.1] (K01026)
3-oxoacid CoA-transferase [EC:2.8.3.5] (K01027)
3-oxoacid CoA-transferase subunit A [EC:2.8.3.5] (K01028)
3-oxoacid CoA-transferase subunit B [EC:2.8.3.5] (K01029)
3-oxoadipate CoA-transferase, alpha subunit [EC:2.8.3.6] (K01031)
3-oxoadipate CoA-transferase, beta subunit [EC:2.8.3.6] (K01032)
acetate CoA/acetoacetate CoA-transferase alpha subunit [EC:2.8.3.8 2.8.3.9] (K01034)
acetate CoA/acetoacetate CoA-transferase beta subunit [EC:2.8.3.8 2.8.3.9] (K01035)
glutaryl-CoA transferase [EC:2.8.3.-] (K01041)
acyl-coenzyme A thioesterase 1/2/4 [EC:3.1.2.2] (K01068)
medium-chain acyl-[acyl-carrier-protein] hydrolase [EC:3.1.2.21] (K01071)
palmitoyl-protein thioesterase [EC:3.1.2.22] (K01074)
acetyl-CoA synthetase [EC:6.2.1.1] (K01895)
medium-chain acyl-CoA synthetase [EC:6.2.1.2] (K01896)
long-chain-fatty-acid---CoA ligase [EC:6.2.1.3] (K01897)
succinyl-CoA synthetase alpha subunit [EC:6.2.1.4 6.2.1.5] (K01899)
succinyl-CoA synthetase beta subunit [EC:6.2.1.4 6.2.1.5] (K01900)
succinyl-CoA synthetase alpha subunit [EC:6.2.1.5] (K01902)
succinyl-CoA synthetase beta subunit [EC:6.2.1.5] (K01903)
acetate---CoA ligase (ADP-forming) subunit alpha [EC:6.2.1.13] (K01905)
6-carboxyhexanoate--CoA ligase [EC:6.2.1.14] (K01906)
acetoacetyl-CoA synthetase [EC:6.2.1.16] (K01907)
propionyl-CoA synthetase [EC:6.2.1.17] (K01908)
long-chain-fatty-acid--[acyl-carrier-protein] ligase [EC:6.2.1.20] (K01909)
o-succinylbenzoate---CoA ligase [EC:6.2.1.26] (K01911)
phenylacetate-CoA ligase [EC:6.2.1.30] (K01912)
acetate/butyrate---CoA ligase [EC:6.2.1.1 6.2.1.2] (K01913)
carnitine-CoA ligase [EC:6.2.1.48] (K02182)
acyl-CoA thioesterase [EC:3.1.2.-] (K02614)
3-hydroxyisobutyryl-CoA hydrolase [EC:3.1.2.4] (K05605)
acyl-[acyl-carrier-protein]-phospholipid O-acyltransferase / long-chain-fatty-acid--[acyl-carrier-protein] ligase [EC:2.3.1.40 6.2.1.20] (K05939)
benzylsuccinate CoA-transferase BbsE subunit [EC:2.8.3.15] (K07543)
benzylsuccinate CoA-transferase BbsF subunit [EC:2.8.3.15] (K07544)
L-carnitine CoA-transferase [EC:2.8.3.21] (K08298)
malate-CoA ligase subunit alpha [EC:6.2.1.9] (K08692)
solute carrier family 27 (fatty acid transporter), member 5 [EC:6.2.1.7] (K08748)
OPC-8:0 CoA ligase 1 [EC:6.2.1.-] (K10526)
fatty acyl-ACP thioesterase B [EC:3.1.2.14 3.1.2.21] (K10781)
fatty acyl-ACP thioesterase A [EC:3.1.2.14] (K10782)
acyl-CoA thioesterase I [EC:3.1.2.- 3.1.2.2 3.1.1.2 3.1.1.5] (K10804)
acyl-CoA thioesterase II [EC:3.1.2.20] (K10805)
acyl-CoA thioesterase [EC:3.1.2.-] (K10806)
acyl-CoA thioesterase 8 [EC:3.1.2.27] (K11992)
fatty acyl-AMP ligase FadD32 [EC:6.2.1.-] (K12428)
[BtrI acyl-carrier protein]--L-glutamate ligase [EC:6.2.1.39] (K13559)
citronellyl-CoA synthetase [EC:6.2.1.-] (K13776)
malonate decarboxylase alpha subunit [EC:2.3.1.187] (K13929)
malate-CoA ligase subunit beta [EC:6.2.1.9] (K14067)
(3S)-malyl-CoA thioesterase [EC:3.1.2.30] (K14451)
4-hydroxybutyrate---CoA ligase (AMP-forming) [EC:6.2.1.40] (K14466)
4-hydroxybutyrate---CoA ligase (AMP-forming) [EC:6.2.1.40] (K14467)
acrylyl-CoA reductase (NADPH) / 3-hydroxypropionyl-CoA dehydratase / 3-hydroxypropionyl-CoA synthetase [EC:1.3.1.84 4.2.1.116 6.2.1.36] (K14469)
succinyl-CoA:(S)-malate CoA-transferase subunit A [EC:2.8.3.22] (K14471)
succinyl-CoA:(S)-malate CoA-transferase subunit B [EC:2.8.3.22] (K14472)
benzoylacetate-CoA ligase [EC:6.2.1.-] (K14747)
o-succinylbenzoate---CoA ligase [EC:6.2.1.26] (K14760)
long-chain-fatty-acid---CoA ligase [EC:6.2.1.3] (K15013)
3-hydroxypropionyl-coenzyme A synthetase [EC:6.2.1.36] (K15018)
citryl-CoA synthetase large subunit [EC:6.2.1.18] (K15232)
citryl-CoA synthetase small subunit (K15233)
naphthyl-2-methylsuccinate CoA transferase subunit [EC:2.8.3.-] (K15569)
naphthyl-2-methylsuccinate CoA transferase subunit [EC:2.8.3.-] (K15570)
bile acid CoA-transferase [EC:2.8.3.25] (K15871)
acyl-coenzyme A thioesterase 7 [EC:3.1.2.2] (K17360)
succinyl-CoA:acetate CoA-transferase [EC:2.8.3.18] (K18118)
4-hydroxybutyrate CoA-transferase [EC:2.8.3.-] (K18122)
itaconate CoA-transferase [EC:2.8.3.-] (K18288)
itaconate CoA-transferase [EC:2.8.3.- 2.8.3.22] (K18289)
succinyl-CoA---D-citramalate CoA-transferase [EC:2.8.3.20] (K18313)
4-hydroxybutyrate---CoA ligase (ADP-forming) [EC:6.2.1.56] (K18593)
3-hydroxypropionyl-CoA synthetase (ADP-forming) [EC:6.2.1.-] (K18594)
malonyl-CoA/methylmalonyl-CoA synthetase [EC:6.2.1.76 6.2.1.-] (K18660)
HIP---CoA ligase [EC:6.2.1.41] (K18687)
4-hydroxybutyrate---CoA ligase (AMP-forming) [EC:6.2.1.40] (K18861)
succinyl-CoA:mesaconate CoA transferase [EC:2.8.3.26] (K19280)
bifunctional (S)-malyl-CoA lyase/thioesterase [EC:4.1.3.24 3.1.2.30] (K19282)
acetate CoA-transferase [EC:2.8.3.8] (K19709)
3-(methylthio)propionyl---CoA ligase [EC:6.2.1.44] (K20034)
2-aminobenzoylacetyl-CoA thioesterase [EC:3.1.2.32] (K20257)
(R)-2-hydroxy-4-methylpentanoate CoA-transferase [EC:2.8.3.24] (K20882)
dihydromonacolin L-[lovastatin nonaketide synthase] thioesterase [EC:3.1.2.31] (K20985)
4-hydroxyphenylalkanoate adenylyltransferase [EC:6.2.1.51] (K21059)
medium-chain-fatty-acid---[acyl-carrier-protein] ligase [EC:6.2.1.47] (K21107)
(S)-beta-tyrosine adenylation enzyme [EC:6.2.1.-] (K21182)
(R)-2-aza-beta-tyrosine adenylation enzyme [EC:6.2.1.-] (K21228)
thioesterase (K21791)
mevalonyl-CoA ligase (K22149)
acetate---CoA ligase (ADP-forming) subunit beta [EC:6.2.1.13] (K22224)
medium-chain acyl-CoA ligase / lipoate-activating enzyme [EC:6.2.1.2] (K23756)
acetate---CoA ligase (ADP-forming) [EC:6.2.1.13] (K24012)
4-hydroxybutyrate---CoA ligase (AMP-forming) [EC:6.2.1.40] (K25774)
sulfoacetate-CoA ligase [EC:6.2.1.-] (K26005)
succinyl-CoA:cyclohexane-1-carboxylate CoA transferase [EC:2.3.1.315] (K27540)
long-chain-fatty-acid---CoA ligase [EC:6.2.1.3] (K28161)
3-sulfopropionyl-CoA ligase subunit HpfY [EC:6.2.1.-] (K28640)
3-sulfopropionyl-CoA ligase subunit HpfZ [EC:6.2.1.-] (K28641)
sulfoacetyl-CoA ligase subunit SqwK [EC:6.2.1.-] (K28648)
sulfoacetyl-CoA ligase subunit SqwL [EC:6.2.1.-] (K28649)
